MNXR183196: canthaxanthin,NADH:oxygen 3-oxidoreductase

Reaction: NADH (MNXM10) + H(+) (MNXM1) + canthaxanthin (MNXM3938) + O2 (MNXM735438) = Phoenicoxanthin (MNXM3530) + NAD(+) (MNXM8) + H2O (WATER)
Mass and charge balanced.

The same reaction in each source database:
- ModelSEED rxn39822 (canthaxanthin,NADH:oxygen 3-oxidoreductase): NADH + O2 + H+ + Canthaxanthin = H2O + NAD + Adonirubin
